D-mannose 1,6-bisphosphate (Homo sapiens): relations recorded in Recon X
The pairs below are inferred automatically from reactions and complexes. Any citations are for those, not for the pair itself.

D-mannose 1,6-bisphosphate is produced from D-mannose 1-phosphate [PMID 10085245].
D-mannose 1,6-bisphosphate is used to produce ATP(4-) [PMID 10085245]; D-mannose 1-phosphate [PMID 10085245].
D-mannose 1,6-bisphosphate reacts with ADP [PMID 10085245].